# FMN regulon

Organism: Comamonas testosteroni KF-1
Source: RegPrecise 3
Regulator type: RNA regulatory element
Size: 1 genes in 1 operons
Method: comparative genomics reconstruction; positions are relative to the first gene's start codon

Regulated operons:
- ribH2. Element: GCAGCGTTCTCAGGG... at -203 (score 101.7). Genes: ribH2 (CtesDRAFT_2527): 6,7-dimethyl-8-ribityllumazine synthase (EC 2.5.1.9).

Biological process: Riboflavin biosynthesis
Effector: Flavin mononucleotide
Regulator family: RF00050
Regulog: FMN - Comamonadaceae
